Pathway figure: Process of RNA interference in eukaryotes
Paper: The Role of Gene Therapy and RNA-Based Therapeutic Strategies in Diabetes. Mustafa Tariq Khan, et al. Int J Mol Sci. 2025 Nov;26(21). PMC12609413, F2
Possible Homo sapiens genes, matched automatically to the figure's text: AGO2

Caption: The process of RNA interference in eukaryotes. The siRNA pathway constitutes of double-stranded RNA (dsRNA) being cleaved by the dicer enzyme into siRNA, which are then recognized by the Ago-RISC, where one strand is then degraded and the other strand guides the complex to degrade complementary mRNA sequences [45]. Abbreviations: dsRNA, double-stranded ribonucleic acid; mRNA, messenger ribonucleic acid; Ago2, Argonaute 2; RISC, RNA-induced silencing complex
